Acrolein (part 3 of 29)
Homo sapiens, Comparative Toxicogenomics Database, MeSH D000171

- [Acrolein co-treated with methacrylaldehyde co-treated with Ozone] results in increased expression of ARNT mRNA (PMID 32845096)
- [Air Pollutants results in increased abundance of [Acrolein co-treated with methacrylaldehyde co-treated with alpha-pinene co-treated with Ozone]] which results in decreased expression of ARNT mRNA (PMID 32699268)
- [Acrolein co-treated with methacrylaldehyde co-treated with alpha-pinene co-treated with Ozone] results in increased oxidation of ARPC1B mRNA (PMID 32699268)
- [Acrolein co-treated with methacrylaldehyde co-treated with Ozone] results in increased oxidation of ARPC1B mRNA (PMID 32845096)
- [Air Pollutants results in increased abundance of [Acrolein co-treated with methacrylaldehyde co-treated with alpha-pinene co-treated with Ozone]] which results in increased oxidation of ARPC1B mRNA (PMID 32699268)
- [Acrolein co-treated with methacrylaldehyde co-treated with alpha-pinene co-treated with Ozone] results in decreased expression of ARPC5L mRNA (PMID 32699268)
- [Air Pollutants results in increased abundance of [Acrolein co-treated with methacrylaldehyde co-treated with alpha-pinene co-treated with Ozone]] which results in decreased expression of ARPC5L mRNA (PMID 32699268)
- [Acrolein co-treated with methacrylaldehyde co-treated with alpha-pinene co-treated with Ozone] results in increased oxidation of ARPIN-AP3S2 mRNA (PMID 32699268)
- [Air Pollutants results in increased abundance of [Acrolein co-treated with methacrylaldehyde co-treated with alpha-pinene co-treated with Ozone]] which results in increased oxidation of ARPIN-AP3S2 mRNA (PMID 32699268)
- [Acrolein co-treated with methacrylaldehyde co-treated with alpha-pinene co-treated with Ozone] results in increased expression of ARPP19 mRNA (PMID 32699268)
- [Air Pollutants results in increased abundance of [Acrolein co-treated with methacrylaldehyde co-treated with alpha-pinene co-treated with Ozone]] which results in increased expression of ARPP19 mRNA (PMID 32699268)
- [Acrolein co-treated with methacrylaldehyde co-treated with alpha-pinene co-treated with Ozone] results in increased oxidation of ARRB2 mRNA (PMID 32699268)
- [Air Pollutants results in increased abundance of [Acrolein co-treated with methacrylaldehyde co-treated with alpha-pinene co-treated with Ozone]] which results in increased oxidation of ARRB2 mRNA (PMID 32699268)
- [Acrolein co-treated with methacrylaldehyde co-treated with alpha-pinene co-treated with Ozone] results in increased expression of and results in increased oxidation of ARVCF mRNA (PMID 32699268)
- [Acrolein co-treated with methacrylaldehyde co-treated with Ozone] results in increased oxidation of ARVCF mRNA (PMID 32845096)
- [Air Pollutants results in increased abundance of [Acrolein co-treated with methacrylaldehyde co-treated with alpha-pinene co-treated with Ozone]] which results in increased expression of and results in increased oxidation of ARVCF mRNA (PMID 32699268)
- [Acrolein co-treated with methacrylaldehyde co-treated with alpha-pinene co-treated with Ozone] results in increased expression of ASAH1 mRNA (PMID 32699268)
- [Air Pollutants results in increased abundance of [Acrolein co-treated with methacrylaldehyde co-treated with alpha-pinene co-treated with Ozone]] which results in increased expression of ASAH1 mRNA (PMID 32699268)
- [Acrolein co-treated with methacrylaldehyde co-treated with Ozone] results in decreased expression of ASAP1 mRNA (PMID 32845096)
- [Acrolein co-treated with methacrylaldehyde co-treated with alpha-pinene co-treated with Ozone] results in decreased expression of ASB1 mRNA (PMID 32699268)
- [Air Pollutants results in increased abundance of [Acrolein co-treated with methacrylaldehyde co-treated with alpha-pinene co-treated with Ozone]] which results in decreased expression of ASB1 mRNA (PMID 32699268)
- [Acrolein co-treated with methacrylaldehyde co-treated with alpha-pinene co-treated with Ozone] results in increased oxidation of ASNSD1 mRNA (PMID 32699268)
- [Air Pollutants results in increased abundance of [Acrolein co-treated with methacrylaldehyde co-treated with alpha-pinene co-treated with Ozone]] which results in increased oxidation of ASNSD1 mRNA (PMID 32699268)
- [Acrolein co-treated with methacrylaldehyde co-treated with alpha-pinene co-treated with Ozone] results in decreased expression of ATAD3A mRNA (PMID 32699268)
- [Air Pollutants results in increased abundance of [Acrolein co-treated with methacrylaldehyde co-treated with alpha-pinene co-treated with Ozone]] which results in decreased expression of ATAD3A mRNA (PMID 32699268)
- [Acrolein co-treated with methacrylaldehyde co-treated with alpha-pinene co-treated with Ozone] results in decreased expression of ATE1 mRNA (PMID 32699268)
- [Acrolein co-treated with methacrylaldehyde co-treated with Ozone] results in decreased expression of ATE1 mRNA (PMID 32845096)
- [Air Pollutants results in increased abundance of [Acrolein co-treated with methacrylaldehyde co-treated with alpha-pinene co-treated with Ozone]] which results in decreased expression of ATE1 mRNA (PMID 32699268)
- [Acrolein co-treated with methacrylaldehyde co-treated with alpha-pinene co-treated with Ozone] results in increased oxidation of ATF2 mRNA (PMID 32699268)
- [Air Pollutants results in increased abundance of [Acrolein co-treated with methacrylaldehyde co-treated with alpha-pinene co-treated with Ozone]] which results in increased oxidation of ATF2 mRNA (PMID 32699268)
- Acrolein results in increased expression of and affects the localization of ATF3 protein (PMID 18951912)
- Phenylbutyrates inhibits the reaction [Acrolein results in increased expression of ATF3 protein] (PMID 18951912)
- Acrolein results in increased expression of and affects the localization of ATF4 protein (PMID 18951912)
- [Acrolein co-treated with methacrylaldehyde co-treated with alpha-pinene co-treated with Ozone] results in increased oxidation of ATF7IP mRNA (PMID 32699268)
- [Air Pollutants results in increased abundance of [Acrolein co-treated with methacrylaldehyde co-treated with alpha-pinene co-treated with Ozone]] which results in increased oxidation of ATF7IP mRNA (PMID 32699268)
- Acetylcysteine inhibits the reaction [Acrolein results in increased expression of ATG12 protein] (PMID 30205151)
- [Acrolein co-treated with methacrylaldehyde co-treated with alpha-pinene co-treated with Ozone] results in increased oxidation of ATG14 mRNA (PMID 32699268)
- [Air Pollutants results in increased abundance of [Acrolein co-treated with methacrylaldehyde co-treated with alpha-pinene co-treated with Ozone]] which results in increased oxidation of ATG14 mRNA (PMID 32699268)
- Acetylcysteine inhibits the reaction [Acrolein results in increased expression of ATG16L1 protein] (PMID 30205151)
- [Acrolein co-treated with methacrylaldehyde co-treated with alpha-pinene co-treated with Ozone] results in decreased expression of ATG16L2 mRNA (PMID 32699268)
- [Air Pollutants results in increased abundance of [Acrolein co-treated with methacrylaldehyde co-treated with alpha-pinene co-treated with Ozone]] which results in decreased expression of ATG16L2 mRNA (PMID 32699268)
- [Acrolein co-treated with methacrylaldehyde co-treated with alpha-pinene co-treated with Ozone] results in decreased expression of ATG2A mRNA (PMID 32699268)
- [Air Pollutants results in increased abundance of [Acrolein co-treated with methacrylaldehyde co-treated with alpha-pinene co-treated with Ozone]] which results in decreased expression of ATG2A mRNA (PMID 32699268)
- [Acrolein co-treated with methacrylaldehyde co-treated with alpha-pinene co-treated with Ozone] results in increased oxidation of ATG4B mRNA (PMID 32699268)
- [Air Pollutants results in increased abundance of [Acrolein co-treated with methacrylaldehyde co-treated with alpha-pinene co-treated with Ozone]] which results in increased oxidation of ATG4B mRNA (PMID 32699268)
- Acetylcysteine inhibits the reaction [Acrolein results in increased expression of ATG5 protein] (PMID 30205151)
- [Acrolein co-treated with methacrylaldehyde co-treated with alpha-pinene co-treated with Ozone] results in decreased expression of ATG5 mRNA (PMID 32699268)
- [Acrolein co-treated with methacrylaldehyde co-treated with Ozone] results in decreased expression of ATG5 mRNA (PMID 32845096)
- [Air Pollutants results in increased abundance of [Acrolein co-treated with methacrylaldehyde co-treated with alpha-pinene co-treated with Ozone]] which results in decreased expression of ATG5 mRNA (PMID 32699268)
- Acetylcysteine inhibits the reaction [Acrolein results in increased expression of ATG7 protein] (PMID 30205151)
- ATG7 protein affects the reaction [Acrolein results in increased expression of CASP1 protein] (PMID 34238121)
- ATG7 protein affects the reaction [Acrolein results in increased expression of IL1B protein] (PMID 34238121)
- ATG7 protein affects the reaction [Acrolein results in increased expression of NLRP3 protein] (PMID 34238121)
- ATG7 protein affects the reaction [Acrolein results in increased lipidation of MAP1LC3B protein] (PMID 34238121)
- [Acrolein co-treated with methacrylaldehyde co-treated with alpha-pinene co-treated with Ozone] results in increased expression of ATL3 mRNA (PMID 32699268)
- [Air Pollutants results in increased abundance of [Acrolein co-treated with methacrylaldehyde co-treated with alpha-pinene co-treated with Ozone]] which results in increased expression of ATL3 mRNA (PMID 32699268)
- [Acrolein co-treated with methacrylaldehyde co-treated with alpha-pinene co-treated with Ozone] results in increased oxidation of ATM mRNA (PMID 32699268)
- [Air Pollutants results in increased abundance of [Acrolein co-treated with methacrylaldehyde co-treated with alpha-pinene co-treated with Ozone]] which results in increased oxidation of ATM mRNA (PMID 32699268)
- [Acrolein co-treated with methacrylaldehyde co-treated with alpha-pinene co-treated with Ozone] results in decreased expression of ATOSA mRNA (PMID 32699268)
- [Air Pollutants results in increased abundance of [Acrolein co-treated with methacrylaldehyde co-treated with alpha-pinene co-treated with Ozone]] which results in decreased expression of ATOSA mRNA (PMID 32699268)
- [Acrolein co-treated with methacrylaldehyde co-treated with alpha-pinene co-treated with Ozone] results in decreased expression of ATOSB mRNA (PMID 32699268)
- [Air Pollutants results in increased abundance of [Acrolein co-treated with methacrylaldehyde co-treated with alpha-pinene co-treated with Ozone]] which results in decreased expression of ATOSB mRNA (PMID 32699268)
- [Acrolein co-treated with methacrylaldehyde co-treated with alpha-pinene co-treated with Ozone] results in increased oxidation of ATP13A2 mRNA (PMID 32699268)
- [Air Pollutants results in increased abundance of [Acrolein co-treated with methacrylaldehyde co-treated with alpha-pinene co-treated with Ozone]] which results in increased oxidation of ATP13A2 mRNA (PMID 32699268)
- [Acrolein co-treated with methacrylaldehyde co-treated with Ozone] results in increased expression of ATP2A1 mRNA (PMID 32845096)
- [Acrolein co-treated with methacrylaldehyde co-treated with alpha-pinene co-treated with Ozone] results in decreased expression of ATP2A2 mRNA (PMID 32699268)
- [Acrolein co-treated with methacrylaldehyde co-treated with Ozone] results in increased expression of ATP2A2 mRNA (PMID 32845096)
- [Air Pollutants results in increased abundance of [Acrolein co-treated with methacrylaldehyde co-treated with alpha-pinene co-treated with Ozone]] which results in decreased expression of ATP2A2 mRNA (PMID 32699268)
- [Acrolein co-treated with methacrylaldehyde co-treated with alpha-pinene co-treated with Ozone] results in increased oxidation of ATP2B4 mRNA (PMID 32699268)
- [Air Pollutants results in increased abundance of [Acrolein co-treated with methacrylaldehyde co-treated with alpha-pinene co-treated with Ozone]] which results in increased oxidation of ATP2B4 mRNA (PMID 32699268)
- [Acrolein co-treated with methacrylaldehyde co-treated with alpha-pinene co-treated with Ozone] results in increased oxidation of ATP2C1 mRNA (PMID 32699268)
- [Acrolein co-treated with methacrylaldehyde co-treated with Ozone] results in increased oxidation of ATP2C1 mRNA (PMID 32845096)
- [Air Pollutants results in increased abundance of [Acrolein co-treated with methacrylaldehyde co-treated with alpha-pinene co-treated with Ozone]] which results in increased oxidation of ATP2C1 mRNA (PMID 32699268)
- [Acrolein co-treated with methacrylaldehyde co-treated with alpha-pinene co-treated with Ozone] results in increased expression of ATP5F1D mRNA (PMID 32699268)
- [Air Pollutants results in increased abundance of [Acrolein co-treated with methacrylaldehyde co-treated with alpha-pinene co-treated with Ozone]] which results in increased expression of ATP5F1D mRNA (PMID 32699268)
- [Acrolein co-treated with methacrylaldehyde co-treated with alpha-pinene co-treated with Ozone] results in decreased expression of ATP5PB mRNA (PMID 32699268)
- [Air Pollutants results in increased abundance of [Acrolein co-treated with methacrylaldehyde co-treated with alpha-pinene co-treated with Ozone]] which results in decreased expression of ATP5PB mRNA (PMID 32699268)
- [Acrolein co-treated with methacrylaldehyde co-treated with alpha-pinene co-treated with Ozone] results in increased oxidation of ATP6AP2 mRNA (PMID 32699268)
- [Air Pollutants results in increased abundance of [Acrolein co-treated with methacrylaldehyde co-treated with alpha-pinene co-treated with Ozone]] which results in increased oxidation of ATP6AP2 mRNA (PMID 32699268)
- [Acrolein co-treated with methacrylaldehyde co-treated with alpha-pinene co-treated with Ozone] results in increased oxidation of ATP6V0A1 mRNA (PMID 32699268)
- [Air Pollutants results in increased abundance of [Acrolein co-treated with methacrylaldehyde co-treated with alpha-pinene co-treated with Ozone]] which results in increased oxidation of ATP6V0A1 mRNA (PMID 32699268)
- [Acrolein co-treated with methacrylaldehyde co-treated with alpha-pinene co-treated with Ozone] results in increased oxidation of ATP6V0D1 mRNA (PMID 32699268)
- [Acrolein co-treated with methacrylaldehyde co-treated with Ozone] results in increased oxidation of ATP6V0D1 mRNA (PMID 32845096)
- [Air Pollutants results in increased abundance of [Acrolein co-treated with methacrylaldehyde co-treated with alpha-pinene co-treated with Ozone]] which results in increased oxidation of ATP6V0D1 mRNA (PMID 32699268)
- [Acrolein co-treated with methacrylaldehyde co-treated with alpha-pinene co-treated with Ozone] results in decreased expression of ATP6V1B2 mRNA (PMID 32699268)
- [Air Pollutants results in increased abundance of [Acrolein co-treated with methacrylaldehyde co-treated with alpha-pinene co-treated with Ozone]] which results in decreased expression of ATP6V1B2 mRNA (PMID 32699268)
- [Acrolein co-treated with methacrylaldehyde co-treated with alpha-pinene co-treated with Ozone] results in increased oxidation of ATP6V1D mRNA (PMID 32699268)
- [Air Pollutants results in increased abundance of [Acrolein co-treated with methacrylaldehyde co-treated with alpha-pinene co-treated with Ozone]] which results in increased oxidation of ATP6V1D mRNA (PMID 32699268)
- [Acrolein co-treated with methacrylaldehyde co-treated with alpha-pinene co-treated with Ozone] results in decreased expression of ATPAF1 mRNA (PMID 32699268)
- [Acrolein co-treated with methacrylaldehyde co-treated with Ozone] results in decreased expression of ATPAF1 mRNA (PMID 32845096)
- [Air Pollutants results in increased abundance of [Acrolein co-treated with methacrylaldehyde co-treated with alpha-pinene co-treated with Ozone]] which results in decreased expression of ATPAF1 mRNA (PMID 32699268)
- [Acrolein co-treated with methacrylaldehyde co-treated with alpha-pinene co-treated with Ozone] results in decreased expression of ATRX mRNA (PMID 32699268)
- [Air Pollutants results in increased abundance of [Acrolein co-treated with methacrylaldehyde co-treated with alpha-pinene co-treated with Ozone]] which results in decreased expression of ATRX mRNA (PMID 32699268)
- [Acrolein co-treated with methacrylaldehyde co-treated with alpha-pinene co-treated with Ozone] results in decreased expression of ATXN1L mRNA (PMID 32699268)
- [Air Pollutants results in increased abundance of [Acrolein co-treated with methacrylaldehyde co-treated with alpha-pinene co-treated with Ozone]] which results in decreased expression of ATXN1L mRNA (PMID 32699268)
- [Acrolein co-treated with methacrylaldehyde co-treated with Ozone] results in increased expression of ATXN2L mRNA (PMID 32845096)
- [Acrolein co-treated with methacrylaldehyde co-treated with Ozone] results in decreased expression of ATXN3 mRNA (PMID 32845096)
- [Acrolein co-treated with methacrylaldehyde co-treated with alpha-pinene co-treated with Ozone] results in decreased expression of ATXN7L3 mRNA (PMID 32699268)
- [Acrolein co-treated with methacrylaldehyde co-treated with Ozone] results in decreased expression of ATXN7L3 mRNA (PMID 32845096)
- [Air Pollutants results in increased abundance of [Acrolein co-treated with methacrylaldehyde co-treated with alpha-pinene co-treated with Ozone]] which results in decreased expression of ATXN7L3 mRNA (PMID 32699268)
- [Acrolein co-treated with methacrylaldehyde co-treated with alpha-pinene co-treated with Ozone] results in increased expression of AURKA mRNA (PMID 32699268)
- [Air Pollutants results in increased abundance of [Acrolein co-treated with methacrylaldehyde co-treated with alpha-pinene co-treated with Ozone]] which results in increased expression of AURKA mRNA (PMID 32699268)
- [Acrolein co-treated with methacrylaldehyde co-treated with alpha-pinene co-treated with Ozone] results in increased oxidation of AZIN1 mRNA (PMID 32699268)
- [Air Pollutants results in increased abundance of [Acrolein co-treated with methacrylaldehyde co-treated with alpha-pinene co-treated with Ozone]] which results in increased oxidation of AZIN1 mRNA (PMID 32699268)
- [Acrolein co-treated with methacrylaldehyde co-treated with alpha-pinene co-treated with Ozone] results in increased expression of B3GALNT1 mRNA (PMID 32699268)
- [Air Pollutants results in increased abundance of [Acrolein co-treated with methacrylaldehyde co-treated with alpha-pinene co-treated with Ozone]] which results in increased expression of B3GALNT1 mRNA (PMID 32699268)
- [Acrolein co-treated with methacrylaldehyde co-treated with alpha-pinene co-treated with Ozone] results in increased expression of B4GALT2 mRNA (PMID 32699268)
- [Air Pollutants results in increased abundance of [Acrolein co-treated with methacrylaldehyde co-treated with alpha-pinene co-treated with Ozone]] which results in increased expression of B4GALT2 mRNA (PMID 32699268)
- [Acrolein co-treated with methacrylaldehyde co-treated with alpha-pinene co-treated with Ozone] results in increased expression of B4GALT4 mRNA (PMID 32699268)
- [Air Pollutants results in increased abundance of [Acrolein co-treated with methacrylaldehyde co-treated with alpha-pinene co-treated with Ozone]] which results in increased expression of B4GALT4 mRNA (PMID 32699268)
- [Acrolein co-treated with methacrylaldehyde co-treated with alpha-pinene co-treated with Ozone] results in increased oxidation of B4GALT7 mRNA (PMID 32699268)
- [Air Pollutants results in increased abundance of [Acrolein co-treated with methacrylaldehyde co-treated with alpha-pinene co-treated with Ozone]] which results in increased oxidation of B4GALT7 mRNA (PMID 32699268)
- [Acrolein co-treated with methacrylaldehyde co-treated with Ozone] results in decreased expression of BACE2 mRNA (PMID 32845096)
- [Acrolein co-treated with methacrylaldehyde co-treated with alpha-pinene co-treated with Ozone] results in increased oxidation of BACH1 mRNA (PMID 32699268)
- [Air Pollutants results in increased abundance of [Acrolein co-treated with methacrylaldehyde co-treated with alpha-pinene co-treated with Ozone]] which results in increased oxidation of BACH1 mRNA (PMID 32699268)
- 2-(4-morpholinyl)-8-phenyl-4H-1-benzopyran-4-one inhibits the reaction [Acrolein results in increased phosphorylation of BAD protein] (PMID 19596284)
- Akt-I-1 compound inhibits the reaction [Acrolein results in increased phosphorylation of BAD protein] (PMID 19596284)
- Wortmannin inhibits the reaction [Acrolein results in increased phosphorylation of BAD protein] (PMID 19596284)
- [Acrolein co-treated with methacrylaldehyde co-treated with alpha-pinene co-treated with Ozone] results in decreased expression of BAG1 mRNA (PMID 32699268)
- [Air Pollutants results in increased abundance of [Acrolein co-treated with methacrylaldehyde co-treated with alpha-pinene co-treated with Ozone]] which results in decreased expression of BAG1 mRNA (PMID 32699268)
- [Acrolein co-treated with methacrylaldehyde co-treated with alpha-pinene co-treated with Ozone] results in increased oxidation of BAIAP2 mRNA (PMID 32699268)
- [Air Pollutants results in increased abundance of [Acrolein co-treated with methacrylaldehyde co-treated with alpha-pinene co-treated with Ozone]] which results in increased oxidation of BAIAP2 mRNA (PMID 32699268)
- [Acrolein co-treated with methacrylaldehyde co-treated with alpha-pinene co-treated with Ozone] results in increased oxidation of BAX mRNA (PMID 32699268)
- [Air Pollutants results in increased abundance of [Acrolein co-treated with methacrylaldehyde co-treated with alpha-pinene co-treated with Ozone]] which results in increased oxidation of BAX mRNA (PMID 32699268)
- [Acrolein co-treated with methacrylaldehyde co-treated with alpha-pinene co-treated with Ozone] results in decreased expression of BAZ2B mRNA (PMID 32699268)
- [Air Pollutants results in increased abundance of [Acrolein co-treated with methacrylaldehyde co-treated with alpha-pinene co-treated with Ozone]] which results in decreased expression of BAZ2B mRNA (PMID 32699268)
- [Acrolein co-treated with methacrylaldehyde co-treated with alpha-pinene co-treated with Ozone] results in increased expression of BBC3 mRNA (PMID 32699268)
- [Air Pollutants results in increased abundance of [Acrolein co-treated with methacrylaldehyde co-treated with alpha-pinene co-treated with Ozone]] which results in increased expression of BBC3 mRNA (PMID 32699268)
- [Acrolein co-treated with methacrylaldehyde co-treated with alpha-pinene co-treated with Ozone] results in decreased expression of BBX mRNA (PMID 32699268)
- [Air Pollutants results in increased abundance of [Acrolein co-treated with methacrylaldehyde co-treated with alpha-pinene co-treated with Ozone]] which results in decreased expression of BBX mRNA (PMID 32699268)
- [Acrolein co-treated with methacrylaldehyde co-treated with alpha-pinene co-treated with Ozone] results in increased oxidation of BCAR3 mRNA (PMID 32699268)
- [Air Pollutants results in increased abundance of [Acrolein co-treated with methacrylaldehyde co-treated with alpha-pinene co-treated with Ozone]] which results in increased oxidation of BCAR3 mRNA (PMID 32699268)
- [Acrolein co-treated with methacrylaldehyde co-treated with alpha-pinene co-treated with Ozone] results in decreased expression of BCAS3 mRNA (PMID 32699268)
- [Acrolein co-treated with methacrylaldehyde co-treated with Ozone] results in decreased expression of BCAS3 mRNA (PMID 32845096)
- [Air Pollutants results in increased abundance of [Acrolein co-treated with methacrylaldehyde co-treated with alpha-pinene co-treated with Ozone]] which results in decreased expression of BCAS3 mRNA (PMID 32699268)
- [Acrolein co-treated with methacrylaldehyde co-treated with alpha-pinene co-treated with Ozone] results in increased oxidation of BCKDHA mRNA (PMID 32699268)
- [Air Pollutants results in increased abundance of [Acrolein co-treated with methacrylaldehyde co-treated with alpha-pinene co-treated with Ozone]] which results in increased oxidation of BCKDHA mRNA (PMID 32699268)
- [Acrolein co-treated with methacrylaldehyde co-treated with alpha-pinene co-treated with Ozone] results in decreased expression of BCL2L11 mRNA (PMID 32699268)
- [Acrolein co-treated with methacrylaldehyde co-treated with Ozone] results in decreased expression of BCL2L11 mRNA (PMID 32845096)
- [Air Pollutants results in increased abundance of [Acrolein co-treated with methacrylaldehyde co-treated with alpha-pinene co-treated with Ozone]] which results in decreased expression of BCL2L11 mRNA (PMID 32699268)
- [Acrolein co-treated with methacrylaldehyde co-treated with alpha-pinene co-treated with Ozone] results in increased oxidation of BCLAF1 mRNA (PMID 32699268)
- [Acrolein co-treated with methacrylaldehyde co-treated with Ozone] results in increased oxidation of BCLAF1 mRNA (PMID 32845096)
- [Air Pollutants results in increased abundance of [Acrolein co-treated with methacrylaldehyde co-treated with alpha-pinene co-treated with Ozone]] which results in increased oxidation of BCLAF1 mRNA (PMID 32699268)
- [Acrolein co-treated with methacrylaldehyde co-treated with alpha-pinene co-treated with Ozone] results in increased oxidation of BCOR mRNA (PMID 32699268)
- [Air Pollutants results in increased abundance of [Acrolein co-treated with methacrylaldehyde co-treated with alpha-pinene co-treated with Ozone]] which results in increased oxidation of BCOR mRNA (PMID 32699268)
- [Acrolein co-treated with methacrylaldehyde co-treated with alpha-pinene co-treated with Ozone] results in decreased expression of BEST1 mRNA (PMID 32699268)
- [Air Pollutants results in increased abundance of [Acrolein co-treated with methacrylaldehyde co-treated with alpha-pinene co-treated with Ozone]] which results in decreased expression of BEST1 mRNA (PMID 32699268)
- 2-(4-morpholinyl)-8-phenyl-4H-1-benzopyran-4-one inhibits the reaction [Acrolein results in increased expression of BIRC2 protein] (PMID 19596284)
- Akt-I-1 compound inhibits the reaction [Acrolein results in increased expression of BIRC2 protein] (PMID 19596284)
- Wortmannin inhibits the reaction [Acrolein results in increased expression of BIRC2 protein] (PMID 19596284)
- 2-(4-morpholinyl)-8-phenyl-4H-1-benzopyran-4-one inhibits the reaction [Acrolein results in increased expression of BIRC3 protein] (PMID 19596284)
- Akt-I-1 compound inhibits the reaction [Acrolein results in increased expression of BIRC3 protein] (PMID 19596284)
- Wortmannin inhibits the reaction [Acrolein results in increased expression of BIRC3 protein] (PMID 19596284)
- [Acrolein co-treated with methacrylaldehyde co-treated with alpha-pinene co-treated with Ozone] results in decreased expression of BIVM mRNA (PMID 32699268)
- [Air Pollutants results in increased abundance of [Acrolein co-treated with methacrylaldehyde co-treated with alpha-pinene co-treated with Ozone]] which results in decreased expression of BIVM mRNA (PMID 32699268)
- [Acrolein co-treated with methacrylaldehyde co-treated with alpha-pinene co-treated with Ozone] results in decreased expression of BLM mRNA (PMID 32699268)
- [Air Pollutants results in increased abundance of [Acrolein co-treated with methacrylaldehyde co-treated with alpha-pinene co-treated with Ozone]] which results in decreased expression of BLM mRNA (PMID 32699268)
- [Acrolein co-treated with methacrylaldehyde co-treated with alpha-pinene co-treated with Ozone] results in increased oxidation of BLOC1S5 mRNA (PMID 32699268)
- [Air Pollutants results in increased abundance of [Acrolein co-treated with methacrylaldehyde co-treated with alpha-pinene co-treated with Ozone]] which results in increased oxidation of BLOC1S5 mRNA (PMID 32699268)
- [Acrolein co-treated with methacrylaldehyde co-treated with alpha-pinene co-treated with Ozone] results in increased oxidation of BLOC1S5-TXNDC5 mRNA (PMID 32699268)
- [Air Pollutants results in increased abundance of [Acrolein co-treated with methacrylaldehyde co-treated with alpha-pinene co-treated with Ozone]] which results in increased oxidation of BLOC1S5-TXNDC5 mRNA (PMID 32699268)
- [Acrolein co-treated with methacrylaldehyde co-treated with alpha-pinene co-treated with Ozone] results in decreased expression of and results in increased oxidation of BLTP1 mRNA (PMID 32699268)
- [Air Pollutants results in increased abundance of [Acrolein co-treated with methacrylaldehyde co-treated with alpha-pinene co-treated with Ozone]] which results in decreased expression of and results in increased oxidation of BLTP1 mRNA (PMID 32699268)
- [Acrolein co-treated with methacrylaldehyde co-treated with alpha-pinene co-treated with Ozone] results in increased expression of BMP1 mRNA (PMID 32699268)
- [Acrolein co-treated with methacrylaldehyde co-treated with Ozone] results in increased expression of BMP1 mRNA (PMID 32845096)
- [Air Pollutants results in increased abundance of [Acrolein co-treated with methacrylaldehyde co-treated with alpha-pinene co-treated with Ozone]] which results in increased expression of BMP1 mRNA (PMID 32699268)
- [Acrolein co-treated with methacrylaldehyde co-treated with alpha-pinene co-treated with Ozone] results in decreased expression of BNIP3L mRNA (PMID 32699268)
- [Acrolein co-treated with methacrylaldehyde co-treated with Ozone] results in decreased expression of BNIP3L mRNA (PMID 32845096)
- [Air Pollutants results in increased abundance of [Acrolein co-treated with methacrylaldehyde co-treated with alpha-pinene co-treated with Ozone]] which results in decreased expression of BNIP3L mRNA (PMID 32699268)
